MNXR171974: reaction in the MetaNetX namespace

Reaction: 9-hydroperoxy-(10E,12Z)-octadecadienoate (MNXM1094914) = (9Z,12Z)-octadecadienoate (MNXM1108069) + O2 (MNXM735438)
Mass and charge balanced.
Compounds:
- 9-hydroperoxy-(10E,12Z)-octadecadienoate (MNXM1094914; chebi:146293), C18H31O4, charge -1, SMILES CCCCC/C=C\C=C\C(CCCCCCCC(=O)[O-])OO
- (9Z,12Z)-octadecadienoate (MNXM1108069; chebi:30245), C18H31O2, charge -1, SMILES CCCCC/C=C\C/C=C\CCCCCCCC(=O)[O-]
- O2 (MNXM735438; chebi:15379), O2, charge 0, SMILES O=O

The same reaction in each source database:
- Rhea 63316: (9Z,12Z)-octadecadienoate + O2 = 9-hydroperoxy-(10E,12Z)-octadecadienoate
